Relations of Homo sapiens CLCN7 in HumanCyc, through Pathway Commons
These relations were computed from reaction records, so a cited paper may support only one of the underlying steps.

CLCN7 catalyses a step that precedes the step catalysed by CLCN6; SLC4A10 [PMID 10362779, 14584882, 16813530, 18319254, 18449189, 19953639 and 1 more]; SLC4A8 [PMID 10362779, 11133997, 14584882, 16813530, 18319254, 18449189 and 2 more].
CLCN7 controls transport of the chemical chloride [PMID 14584882, 16813530, 18449189, 19953639, 21527911].